Text mining of the figure suggests these Homo sapiens genes: EGFR, IZUMO1R, AXL

Caption: Cetuximab resistance is characterized by increased AXL mRNA and protein expression, EGFR activation, and MAPK pathway signaling. In CtxR cells, increased EGFR ligand (L) production leads to AXL and EGFR association and transactivation. This results in MAPK and c-Jun signaling and subsequent increases in AXL transcription. Increases in AXL mRNA result in elevated AXL protein levels and maintenance of EGFR activation and signaling. This positive feedback loop results in the constitutive activation of both AXL and EGFR in CtxR cells and thereby mediates cetuximab resistance.
Paper: AXL mediates resistance to cetuximab therapy. Toni M. Brand, et al. Cancer Res. ;74(18):5152-5164. PMC4167493, Figure 8
Pathway figure: AXL mediates resistance to cetuximab therapy
